Compound: 4,4'-Diapophytoene
KEGG compound C16144
Also called: Dehydrosqualene; 15-cis-4,4'-Diapophytoene

## Properties
Formula: C30H48
Exact mass: 408.3756
Mol weight: 408.70

## Reactions
2 trans,trans-Farnesyl diphosphate <=> 4,4'-Diapophytoene + 2 Diphosphate (R07652, EC 2.5.1.96)
4,4'-Diapophytoene + 3 FAD <=> 4,4'-Diaponeurosporene + 3 FADH2 (R07653, EC 1.3.8.2)
4,4'-Diapophytoene + 4 FAD <=> 4,4'-Diapolycopene + 4 FADH2 (R09690, EC 1.3.8.2)
4,4'-Diapophytoene + FAD <=> 4,4'-Diapophytofluene + FADH2 (R09719, EC 1.3.8.2)
Presqualene diphosphate <=> 4,4'-Diapophytoene + Diphosphate (R09793, EC 2.5.1.96)

## Pathways
Carotenoid biosynthesis (map00906)
Metabolic pathways (map01100)
Biosynthesis of secondary metabolites (map01110)

## Modules
Staphyloxanthin biosynthesis, bacteria, farnesyl-PP => staphyloxanthin (M01038)

## Classification
Lipids > PR  Prenol lipids > PR01 Isoprenoids > PR0106 C30 isoprenoids (triterpenes) > PR010601 Acyclic triterpenoids

## Cross-references
CAS: 53872-54-1 11051-27-7
PubChem: 47205454
ChEBI: 62738
LIPIDMAPS: LMPR0106010044
KNApSAcK: C00000915
NIKKAJI: J419.919G
